Domain architectures of RIG-I/MDA5 and MAVS
Measuring Monomer-to-Filament Transition of MAVS as an In Vitro Activity Assay for RIG-I-Like Receptors. Bin Wu, et al. Methods Mol Biol. 2016;1390:131-142. PMC6122957, Fig. 1

(a) Domain architectures of RIG-I/MDA5 and MAVS. This article focuses on 2CARD of RIG-I/MDA5 and CARD of MAVS. (b) Schematic of the signal activation processes of RIG-I/MDA5. Upon viral RNA recognition, 2CARDs of RIG-I/MDA5 are released from auto-repression and undergo homo-oligomerization. The oligomeric 2CARD then nucleates a MAVS CARD filament for activation of the IFNα/β signaling pathway

Automatic matches of the figure's words to Homo sapiens gene names (unchecked): MAVS, TRAF1, TRAF7, IFIH1, TRAF4, TRAF6, TRAF2, TRAF3, TRAF5
